Organism: Caulobacterales
Source: RegPrecise 3
Regulator type: Transcription factor
Regulation mode: repressor
Genomes: Caulobacter crescentus CB15 (15 genes); Caulobacter sp. K31 (13 genes); Phenylobacterium zucineum HLK1 (13 genes); Caulobacter segnis ATCC 21756 (12 genes)
Most common sites: GTTCGTTTTTCGTTC, GTTTGCGGTTTGTTC, GAACAAAGCTGGAAC, AAACAGAAAGGGAAC, GAACAAAACCGGAAT, GAACAAAACAAGAAA

Regulated gene orthologs, most conserved first:
- lhr (ATP-dependent RNA helicase, DEAD/DEAH family): 4 of 4 genomes (CC2040, Caul_1454, PHZ_c2761, Cseg_1390)
- PF00149 (Conserved hypothetical protein): 4 of 4 genomes (CC2041, Caul_1453, PHZ_c2762, Cseg_1389)
- dnaE (DNA polymerase III alpha subunit (EC 2.7.7.7)): 4 of 4 genomes (CC1926, Caul_2808, PHZ_c1782, Cseg_2214)
- PF01078 (ComM-related protein): 4 of 4 genomes (CC0140, Caul_0179, PHZ_c3480, Cseg_4018)
- COG5529 (Conserved hypothetical protein): 4 of 4 genomes (CC3711, Caul_5071, PHZ_c3424, Cseg_4159)
- lexA (SOS-response repressor and protease LexA (EC 3.4.21.88)): 4 of 4 genomes (CC1902, Caul_2782, PHZ_c1762, Cseg_2189)
- uvrA (Excinuclease ABC subunit A): 4 of 4 genomes (CC2590, Caul_3697, PHZ_c1946, Cseg_1102)
- recA (Recombinase A): 4 of 4 genomes (CC1087, Caul_1392, PHZ_c0985, Cseg_1175)
- PF06319 (Conserved hypothetical protein): 4 of 4 genomes (CC3467, Caul_4208, PHZ_c0224, Cseg_0204)
- yoaA (DinG family ATP-dependent helicase YoaA): 3 of 4 genomes (CC2038, PHZ_c2755, Cseg_1391)
- nth (Endonuclease III (EC 4.2.99.18)): 3 of 4 genomes (CC2272, Caul_1412, Cseg_2927)
- imuA (Predicted RecA/RadA recombinase): 3 of 4 genomes (CC3213, Caul_4463, PHZ_c3266)
- imuB (DNA polymerase-like protein PA0670): 3 of 4 genomes (CC3212, Caul_4462, PHZ_c3267)
- dnaE2 (DNA polymerase III alpha subunit (EC 2.7.7.7)): 3 of 4 genomes (CC3211, Caul_4461, PHZ_c3268)
- recN (DNA repair protein RecN): 2 of 4 genomes (CC1983, Cseg_1444)

Regulog: LexA - Caulobacterales
Biological process: SOS response
Effector: DNA damage
Regulator family: LexA
